Antigens
Mus musculus, Comparative Toxicogenomics Database, MeSH D000941

Antigens results in increased expression of mRNA:
- Mir10a, Mir210, Mir21a, Mir221, Mir223, Mir291a, Mir31, Mir486 (PMID 27038180)
- Il4, Tnf (PMID 21958720)
- Socs1, Socs2 (PMID 28935500)

Antigens results in decreased expression of mRNA:
- Mir125a, Mir126a, Mir142, Mir145a, Mir151, Mir187, Mir29b-1, Mir466h, Mir700 (PMID 27038180)

Antigens results in increased phosphorylation of protein:
- Akt1, Mapk1, Mapk3 (PMID 21958720)

Antigens results in increased activity of protein:
- Fyn, Lyn (PMID 21958720)

Antigens results in increased secretion of protein:
- Il4, Tnf (PMID 21958720)

Antigens results in increased expression of protein:
- Il17a (PMID 27038180)

Interactions in context:
- AHR protein results in increased susceptibility to Antigens (PMID 27869817)
- [AHR protein results in increased susceptibility to Antigens] which results in increased secretion of IFNG protein (PMID 27869817)
- [AHR protein results in increased susceptibility to Antigens] which results in increased secretion of IL13 protein (PMID 27869817)
- [AHR protein results in increased susceptibility to Antigens] which results in increased secretion of IL4 protein (PMID 27869817)
- [AHR protein results in increased susceptibility to Antigens] which results in increased susceptibility to Methacholine Chloride (PMID 27869817)
- Cyclosporine inhibits the reaction [AHR protein results in increased susceptibility to Antigens] (PMID 27869817)
- Cyclosporine inhibits the reaction [[AHR protein results in increased susceptibility to Antigens] which results in increased susceptibility to Methacholine Chloride] (PMID 27869817)
- Quinoxalines analog inhibits the reaction [Antigens results in increased phosphorylation of AKT1 protein] (PMID 21958720)
- [deoxynivalenol results in increased susceptibility to Antigens] which results in decreased expression of CLDN3 mRNA (PMID 28935500)
- [ochratoxin A results in increased susceptibility to Antigens] which results in decreased expression of CLDN3 mRNA (PMID 28935500)
- Quinoxalines analog inhibits the reaction [Antigens results in increased activity of FYN protein] (PMID 21958720)
- [deoxynivalenol results in increased susceptibility to Antigens] which results in increased expression of IFNG protein (PMID 28935500)
- [Dronabinol inhibits the reaction [Antigens results in increased expression of MIR21A mRNA]] which results in decreased expression of IFNG mRNA (PMID 27038180)
- [ochratoxin A results in increased susceptibility to Antigens] which results in increased expression of IFNG protein (PMID 28935500)
- [deoxynivalenol results in increased susceptibility to Antigens] which results in increased expression of IL17A protein (PMID 28935500)
- [ochratoxin A results in increased susceptibility to Antigens] which results in increased expression of IL17A protein (PMID 28935500)
- [deoxynivalenol results in increased susceptibility to Antigens] which results in increased expression of IL1B protein (PMID 28935500)
- [ochratoxin A results in increased susceptibility to Antigens] which results in increased expression of IL1B protein (PMID 28935500)
- Quinoxalines analog inhibits the reaction [Antigens results in increased expression of IL4 mRNA] (PMID 21958720)
- Quinoxalines analog inhibits the reaction [Antigens results in increased secretion of IL4 protein] (PMID 21958720)
- [deoxynivalenol results in increased susceptibility to Antigens] which results in increased expression of IL6 protein (PMID 28935500)
- [ochratoxin A results in increased susceptibility to Antigens] which results in increased expression of IL6 protein (PMID 28935500)
- Antigens results in increased phosphorylation of and results in increased activity of LAT protein (PMID 21958720)
- Quinoxalines analog inhibits the reaction [Antigens results in increased phosphorylation of and results in increased activity of LAT protein] (PMID 21958720)
- Quinoxalines analog affects the reaction [Antigens results in increased activity of LYN protein] (PMID 21958720)
- Quinoxalines analog inhibits the reaction [Antigens results in increased phosphorylation of MAPK1 protein] (PMID 21958720)
- Quinoxalines analog inhibits the reaction [Antigens results in increased phosphorylation of MAPK3 protein] (PMID 21958720)
- Dronabinol inhibits the reaction [Antigens results in decreased expression of MIR142 mRNA] (PMID 27038180)
- Dronabinol inhibits the reaction [Antigens results in increased expression of MIR21A mRNA] (PMID 27038180)
- Dronabinol inhibits the reaction [Antigens results in increased expression of MIR223 mRNA] (PMID 27038180)
- Dronabinol inhibits the reaction [Antigens results in decreased expression of MIR29B-1 mRNA] (PMID 27038180)
- [Dronabinol inhibits the reaction [Antigens results in decreased expression of MIR29B-1 mRNA]] which results in increased expression of SMAD7 mRNA (PMID 27038180)
- MS4A2 protein mutant form inhibits the reaction [Antigens results in increased abundance of Hydrogen Peroxide] (PMID 19467708)
- MS4A2 protein mutant form inhibits the reaction [Wortmannin inhibits the reaction [Antigens results in increased abundance of Hydrogen Peroxide]] (PMID 19467708)
- MS4A2 protein mutant form results in decreased susceptibility to Antigens (PMID 19467708)
- deoxynivalenol inhibits the reaction [Antigens results in increased expression of SOCS1 mRNA] (PMID 28935500)
- ochratoxin A inhibits the reaction [Antigens results in increased expression of SOCS1 mRNA] (PMID 28935500)
- deoxynivalenol inhibits the reaction [Antigens results in increased expression of SOCS2 mRNA] (PMID 28935500)
- ochratoxin A inhibits the reaction [Antigens results in increased expression of SOCS2 mRNA] (PMID 28935500)
- [deoxynivalenol results in increased susceptibility to Antigens] which results in increased expression of STAT1 mRNA (PMID 28935500)
- [ochratoxin A results in increased susceptibility to Antigens] which results in increased expression of STAT1 mRNA (PMID 28935500)
- [ochratoxin A results in increased susceptibility to Antigens] which results in increased expression of STAT3 mRNA (PMID 28935500)
- [deoxynivalenol results in increased susceptibility to Antigens] which results in increased expression of STAT4 mRNA (PMID 28935500)
- [ochratoxin A results in increased susceptibility to Antigens] which results in increased expression of STAT4 mRNA (PMID 28935500)
- Antigens results in increased phosphorylation of and results in increased activity of SYK protein (PMID 21958720)
- Quinoxalines analog inhibits the reaction [Antigens results in increased phosphorylation of and results in increased activity of SYK protein] (PMID 21958720)
- [deoxynivalenol results in increased susceptibility to Antigens] which results in increased expression of TNF protein (PMID 28935500)
- [ochratoxin A results in increased susceptibility to Antigens] which results in increased expression of TNF protein (PMID 28935500)
- Quinoxalines analog inhibits the reaction [Antigens results in increased expression of TNF mRNA] (PMID 21958720)
- Quinoxalines analog inhibits the reaction [Antigens results in increased secretion of TNF protein] (PMID 21958720)

Effects on cell and tissue processes:
- [Dronabinol inhibits the reaction [Antigens results in increased positive regulation of lymphocyte proliferation]] which results in decreased activation of protein kinase B activity, in Knee, Lymph Nodes, Lymphocytes (PMID 27038180)
- [AHR protein results in increased susceptibility to Antigens] which results in increased helper T cell chemotaxis, in Skin (PMID 27869817)
- Cyclosporine inhibits the reaction [[AHR protein results in increased susceptibility to Antigens] which results in increased helper T cell chemotaxis], in Skin (PMID 27869817)
- Antigens results in increased positive regulation of B cell activation, in Knee, Lymph Nodes, B-Lymphocytes (PMID 27038180)
- Antigens results in increased positive regulation of cytosolic calcium ion concentration, in Bone Marrow, Mast Cells, Cells, Cultured (PMID 19467708)
- MS4A2 protein mutant form inhibits the reaction [Antigens results in increased positive regulation of cytosolic calcium ion concentration], in Bone Marrow, Mast Cells, Cells, Cultured (PMID 19467708)
- Antigens results in increased positive regulation of hydrogen peroxide biosynthetic process, in Bone Marrow, Mast Cells, Cells, Cultured (PMID 19467708)
- ebselen inhibits the reaction [Antigens results in increased positive regulation of hydrogen peroxide biosynthetic process], in Bone Marrow, Mast Cells, Cells, Cultured (PMID 19467708)
- manganese(III)-tetrakis(4-benzoic acid)porphyrin promotes the reaction [Antigens results in increased positive regulation of hydrogen peroxide biosynthetic process], in Bone Marrow, Mast Cells, Cells, Cultured (PMID 19467708)
- [AHR protein results in increased susceptibility to Antigens] which results in increased positive regulation of immunoglobulin production, in Serum (PMID 27869817)
- [deoxynivalenol results in increased susceptibility to Antigens] which results in increased positive regulation of immunoglobulin production, in Blood (PMID 28935500)
- [ochratoxin A results in increased susceptibility to Antigens] which results in increased positive regulation of immunoglobulin production, in Blood (PMID 28935500)
- Antigens results in increased positive regulation of inflammatory response to antigenic stimulus, in Foot (PMID 27038180)
- Dronabinol inhibits the reaction [Antigens results in increased positive regulation of inflammatory response to antigenic stimulus], in Foot (PMID 27038180)
- Dronabinol inhibits the reaction [Antigens results in increased positive regulation of inflammatory response to antigenic stimulus], in Knee, Lymph Nodes (PMID 27038180)
- [Dronabinol inhibits the reaction [Antigens results in increased positive regulation of inflammatory response to antigenic stimulus]] which results in decreased expression of IFNG protein, in Knee, Lymph Nodes (PMID 27038180)
- [Dronabinol inhibits the reaction [Antigens results in increased positive regulation of inflammatory response to antigenic stimulus]] which results in decreased expression of IL17A protein, in Knee, Lymph Nodes (PMID 27038180)
- [Dronabinol inhibits the reaction [Antigens results in increased positive regulation of inflammatory response to antigenic stimulus]] which results in decreased expression of IRF4 mRNA, in Knee, Lymph Nodes (PMID 27038180)
- [Dronabinol inhibits the reaction [Antigens results in increased positive regulation of inflammatory response to antigenic stimulus]] which results in decreased expression of NFKB1 mRNA, in Knee, Lymph Nodes (PMID 27038180)
- [Dronabinol inhibits the reaction [Antigens results in increased positive regulation of inflammatory response to antigenic stimulus]] which results in decreased expression of RORC mRNA, in Knee, Lymph Nodes (PMID 27038180)
- [Dronabinol inhibits the reaction [Antigens results in increased positive regulation of inflammatory response to antigenic stimulus]] which results in decreased expression of TBX21 mRNA, in Knee, Lymph Nodes (PMID 27038180)
- Antigens results in increased positive regulation of lymphocyte chemotaxis, in Foot (PMID 27038180)
- Dronabinol inhibits the reaction [Antigens results in increased positive regulation of lymphocyte chemotaxis], in Foot (PMID 27038180)
- Antigens results in increased positive regulation of lymphocyte proliferation, in Knee, Lymph Nodes, Lymphocytes (PMID 27038180)
- Dronabinol inhibits the reaction [Antigens results in increased positive regulation of lymphocyte proliferation], in Knee, Lymph Nodes, Lymphocytes (PMID 27038180)
- [Dronabinol inhibits the reaction [Antigens results in increased positive regulation of lymphocyte proliferation]] which results in increased expression of PTEN mRNA, in Knee, Lymph Nodes, Lymphocytes (PMID 27038180)
- [[AHR protein results in increased susceptibility to Antigens] which results in increased susceptibility to Methacholine Chloride] which results in increased positive regulation of smooth muscle contraction, in Bronchi (PMID 27869817)
- Antigens results in increased positive regulation of superoxide anion generation, in Bone Marrow, Mast Cells, Cells, Cultured (PMID 19467708)
- ebselen promotes the reaction [Antigens results in increased positive regulation of superoxide anion generation], in Bone Marrow, Mast Cells, Cells, Cultured (PMID 19467708)
- manganese(III)-tetrakis(4-benzoic acid)porphyrin inhibits the reaction [Antigens results in increased positive regulation of superoxide anion generation], in Bone Marrow, Mast Cells, Cells, Cultured (PMID 19467708)
- Wortmannin promotes the reaction [Antigens results in increased positive regulation of superoxide anion generation], in Bone Marrow, Mast Cells, Cells, Cultured (PMID 19467708)
- Antigens results in increased positive regulation of T cell activation, in Knee, Lymph Nodes, T-Lymphocytes (PMID 27038180)
- Dronabinol inhibits the reaction [Antigens results in increased positive regulation of T cell activation], in Knee, Lymph Nodes, T-Lymphocytes (PMID 27038180)
- Antigens results in increased positive regulation of T-helper 17 cell lineage commitment, in Knee, Lymph Nodes, T-Lymphocytes, Helper-Inducer (PMID 27038180)
- Dronabinol inhibits the reaction [Antigens results in increased positive regulation of T-helper 17 cell lineage commitment], in Knee, Lymph Nodes, T-Lymphocytes, Helper-Inducer (PMID 27038180)
- Antigens results in increased T-helper 1 cell lineage commitment, in Knee, Lymph Nodes, T-Lymphocytes, Helper-Inducer (PMID 27038180)
- Dronabinol inhibits the reaction [Antigens results in increased T-helper 1 cell lineage commitment], in Knee, Lymph Nodes, T-Lymphocytes, Helper-Inducer (PMID 27038180)
